Regulon: RL4253 regulon
Organism: Rhizobium sp. NGR234
Source: RegPrecise 3
Regulator type: Transcription factor
Regulation mode: repressor
Size: 6 genes in 2 operons
Method: comparative genomics reconstruction; positions are relative to the first gene's start codon
Biological process: Sugar utilization
Regulator family: LacI
Regulator locus tag: NGR_c33050
Regulog: RL4253 - Rhizobiales

Regulated operons:
- RL4252-RL4251-RL4250-RL4249-COG2303. Site: GATTTGTAACGTTTTAAATT at -129 (score 6.2). Genes: RL4252 (NGR_c33060): sugar ABC transporter, substrate-binding component; RL4251 (NGR_c33070): sugar ABC transporter, permease protein; RL4250 (NGR_c33080): sugar ABC transporter, permease protein; RL4249 (NGR_c33090): sugar ABC transporter, ATP-binding protein; COG2303 (NGR_c33110): Choline dehydrogenase and related flavoproteins.
- RL4253. Sites: AATTTAAAACGTTACAAATC at -225 (score 6.2); GATTTAAAACGTTTGCATCA at -88 (score 5). Genes: RL4253 (NGR_c33050): Transcriptional regulator, LacI family.
